A KEGG ortholog group

This ortholog is fungal twist-like factor.
KEGG ortholog K09074
Symbol: TYE7

Genes in model organisms
- Saccharomyces cerevisiae (budding yeast): TYE7
